Kinetic measurements of one enzymatic reaction
Homo sapiens: phospholipid-translocating ATPase (EC 7.6.2.1), ATP11A (P98196), Cdc50a (Q8VEK0). Source: Proteomic Analysis and Functional Characterization of P4-ATPase Phospholipid Flippases from Murine Tissues (PMID 30018401).
  - forward direction
Homo sapiens: phospholipid-translocating ATPase (EC 7.6.2.1), ATP11B (Q9Y2G3), Cdc50a (Q8VEK0). Source: Proteomic Analysis and Functional Characterization of P4-ATPase Phospholipid Flippases from Murine Tissues (PMID 30018401).
  - forward direction
Mus musculus: phospholipid-translocating ATPase (EC 7.6.2.1), Atp11c (Q9QZW0), Cdc50a (Q8VEK0). Source: Proteomic Analysis and Functional Characterization of P4-ATPase Phospholipid Flippases from Murine Tissues (PMID 30018401).
  - forward direction

Reaction: ATP + H2O + Dioleoyl phosphatidylethanolamine <-> ADP + Phosphate + Dioleoyl phosphatidylethanolamine (SABIO-RK)